Organism: Homo sapiens
Source: CORUM
Purification: cross-linking study
Reference: PMID 14985763

Subunits (3):
- NGF (nerve growth factor): Beta-nerve growth factor
- NGFR (nerve growth factor receptor): Tumor necrosis factor receptor superfamily member 16
- SORT1 (sortilin 1): Sortilin

Complex: NGF-NGFR-SORT1 complex
Functions: apoptotic process
